Organism: Homo sapiens

Regulation collected from pathway and interaction resources:
1. Binding partners, no direction known: DVL3 [HPRD, SPIKE; PMID 16169070]; PPP1R16A [HPRD, SPIKE; PMID 16169070]

Intercellular roles and location: cell surface, extracellular, ligand, plasma membrane, receptor regulator, transmembrane

Target: LY6H
Identifier: O94772
Protein name: Lymphocyte antigen 6H